Organism: Homo sapiens

Receptors in cell-cell communication lists:
1. xxx: listed by Kirouac 2010

Ligand: matrix metalloproteinase 10 (MMP10)